Thiamine diphosphate biosynthesis in Prochlorococcus marinus (strain AS9601)

Class: Cofactor biosynthesis

Member: Phosphomethylpyrimidine synthase, gene thiC (A9601_18211), UniProt A2BTJ3, EC 4.1.99.17
  5-amino-1-(5-phospho-beta-D-ribosyl)imidazole + S-adenosyl-L-methionine = 4-amino-2-methyl-5-(phosphooxymethyl)pyrimidine + CO + 5'-deoxyadenosine + formate + L-methionine + 3 H(+) [RHEA:24840]
  Cofactors: [4Fe-4S] cluster
  Function: Catalyzes the synthesis of the hydroxymethylpyrimidine phosphate (HMP-P) moiety of thiamine from aminoimidazole ribotide (AIR) in a radical S-adenosyl-L-methionine (SAM)-dependent reaction.
  Evidence for the pathway: by sequence model
Member: Thiazole synthase, gene thiG (A9601_18731), UniProt A2BTP5, EC 2.8.1.10
  [ThiS sulfur-carrier protein]-C-terminal-Gly-aminoethanethioate + 2-iminoacetate + 1-deoxy-D-xylulose 5-phosphate = [ThiS sulfur-carrier protein]-C-terminal Gly-Gly + 2-[(2R,5Z)-2-carboxy-4-methylthiazol-5(2H)-ylidene]ethyl phosphate + 2 H2O + H(+) [RHEA:26297]
  Location: Cytoplasm
  Function: Catalyzes the rearrangement of 1-deoxy-D-xylulose 5-phosphate (DXP) to produce the thiazole phosphate moiety of thiamine. Sulfur is provided by the thiocarboxylate moiety of the carrier protein ThiS. In vitro, sulfur can be provided by H(2)S.
  Evidence for the pathway: by sequence model

Sub-pathway: thiamine phosphate from 4-amino-2-methyl-5-diphosphomethylpyrimidine and 4-methyl-5-(2-phosphoethyl)-thiazole
Step 1 of 1: Thiamine-phosphate synthase, gene thiE (A9601_14731), UniProt A2BSJ5, EC 2.5.1.3
  2-[(2R,5Z)-2-carboxy-4-methylthiazol-5(2H)-ylidene]ethyl phosphate + 4-amino-2-methyl-5-(diphosphooxymethyl)pyrimidine + 2 H(+) = thiamine phosphate + CO2 + diphosphate [RHEA:47844]
  2-(2-carboxy-4-methylthiazol-5-yl)ethyl phosphate + 4-amino-2-methyl-5-(diphosphooxymethyl)pyrimidine + 2 H(+) = thiamine phosphate + CO2 + diphosphate [RHEA:47848]
  4-methyl-5-(2-phosphooxyethyl)-thiazole + 4-amino-2-methyl-5-(diphosphooxymethyl)pyrimidine + H(+) = thiamine phosphate + diphosphate [RHEA:22328]
  Cofactors: Mg(2+)
  Evidence for the pathway: by sequence model
